Pathway figure: Intrinsic interferon (IFN) response to microbiota tonic induction may suppress obesity in addition to its role in potentiating rapid antiviral response
Paper: Viral Infections and Interferons in the Development of Obesity. Yun Tian, et al. Biomolecules. 2019 Nov;9(11):726. PMC6920831, Figure 1
Automatic matches of the figure's words to Mus musculus gene names (unchecked): Tlr4, Irf3, Ifna

Caption: Intrinsic interferon (IFN) response to microbiota tonic induction may suppress obesity in addition to its role in potentiating rapid antiviral response. In homeostatic situation, gut epithelia and the underlying leukocytes (mainly macrophages and dendritic cells, for example) sense natural shedding of microbial molecules from microbiota (particularly virobiota) and sustain an intrinsic expression of innate immune IFNs, particularly including IFN-β and probably IFN-λ. Acting through a non-canonical AKT-mTOR pathway, intrinsic IFNs signal IL-10/TGF production and contribute to maintain an anti-inflammatory microenvironment, which attenuates meta-inflammation and adipogenesis related to visceral obesity. The anti-obesity effect of transfecting IFN-β was recently demonstrated in addition to its role in potentiating rapid antiviral response via IFN autocrine loop of regulation. Abbreviations: AKT-mTOR, protein kinase B and mammalian target of rapamycin pathway; CREB, cAMP response element binding protein; IFN, interferon; IFNAR, type I IFN receptor; IFNLR, type III IFN receptor; IRF, IFN regulatory factor; IL-10, interleukin 10; PAMP, pathogenic associated molecular pattern; TGF, transforming growth factor; and TLR, Toll-like receptor.
